# SRC (SRC proto-oncogene, non-receptor tyrosine kinase)

Organism: Homo sapiens
Source: iPTMnet

Substrates (phosphorylation sites) (173):
- ARHGEF4: Y165 (SIGNOR); PMID 18653540
- BTK (Bruton tyrosine kinase): Y551 (SIGNOR); PMID 8629002
- VAV3: Y173 (SIGNOR); PMID 17998938
- NFKBIA: Y42 (HPRD); Y42 (SIGNOR); PMID 12429743, 8797825, 9792645
- CDH1: Y753 (UniProt); Y754 (UniProt); Y755 (UniProt); PMID 22252131
- GAK: Y412 (RLIMS-P); PMID 28135906
- RPS6KA3: Y488 (SIGNOR); Y529 (SIGNOR); PMID 18156174
- TP73: Y28 (UniProt); PMID 17535448
- THOC5: Y225 (UniProt); PMID 18373705
- CAV1: Y14 (HPRD); Y14 (RLIMS-P); Y14 (SIGNOR); PMID 17016520, 17389395, 18578522, 18707149, 8632005, 11451957, 12921535
- DAG1 (dystroglycan 1): Y892 (SIGNOR); Y892 (UniProt); PMID 12795607, 11495720
- PLEKHG2: Y489 (SIGNOR); PMID 24378532
- RAF1: S338 (HPRD); S339 (HPRD); Y340 (HPRD); Y341 (HPRD); Y340 (neXtProt); Y341 (neXtProt); Y340 (SIGNOR); Y341 (SIGNOR); Y340 (UniProt); Y341 (UniProt); PMID 17097642, 10205168, 8876196, 12551923, 11376654, 10998357, 7692235, 16892053
- CHRNA7: Y386 (SIGNOR); Y442 (SIGNOR); PMID 16251431
- MEGF10: Y1030 (UniProt); PMID 23954233
- SIRT2: Y104 (RLIMS-P); Y104 (SIGNOR); PMID 24996174
- AP2B1: Y737 (SIGNOR); Y737 (UniProt); PMID 18938240, 17456551
- CLTC: Y1477 (SIGNOR); PMID 10089883
- HNF4A: Y23 (SIGNOR); Y286 (SIGNOR); Y288 (SIGNOR); PMID 22308320
- SPRY2: Y55 (SIGNOR); PMID 15564375
- CASP8: Y380 (neXtProt); Y380 (RLIMS-P); Y380 (SIGNOR); PMID 16619028, 24100030
- DNM1: Y231 (HPRD); Y597 (HPRD); Y231 (SIGNOR); PMID 9880482, 12011079
- BCAR1: Y115 (HPRD); Y165 (HPRD); Y179 (HPRD); Y192 (HPRD); Y234 (HPRD); Y267 (HPRD); Y287 (HPRD); Y362 (HPRD); Y387 (HPRD); Y653 (HPRD); Y128 (neXtProt); Y128 (SIGNOR); Y249 (SIGNOR); Y664 (SIGNOR); Y666 (SIGNOR); Y128 (UniProt); PMID 12972425, 17016520, 17389395, 19901323, 22710723, 11604500
- CHN2: Y21 (SIGNOR); PMID 17560670
- RACK1: Y228 (neXtProt); Y246 (neXtProt); Y228 (SIGNOR); Y246 (SIGNOR); PMID 12400005
- ABL1: Y393 (HPRD); Y245 (HPRD); Y412 (HPRD); Y488 (HPRD); Y226 (SIGNOR); Y393 (SIGNOR); PMID 11781820, 16497976, 18691976, 19901323, 12522270, 11847100
- TNS3: Y1173 (SIGNOR); Y1206 (SIGNOR); Y1256 (SIGNOR); PMID 19732724
- RRAS: Y66 (SIGNOR); PMID 11682467
- DOK2: Y271 (HPRD); Y299 (HPRD); Y345 (HPRD); PMID 10428862, 16497976, 19901323
- NOXA1: Y110 (SIGNOR); PMID 20943948
- HLA-B: Y344 (HPRD); PMID 6304688
- CHKA: Y197 (SIGNOR); Y333 (SIGNOR); PMID 21822308
- PTPRA: Y798 (HPRD); Y789 (HPRD); Y798 (SIGNOR); PMID 11923305, 16497976, 17016520, 17389395, 18578522, 20068231, 7518772
- LASP1: Y171 (SIGNOR); PMID 19718473
- DKFZp666O0110: Y429 (HPRD); Y598 (HPRD); Y599 (HPRD); Y883 (HPRD); Y947 (HPRD); PMID 7529876, 17016520, 17389395, 19664994, 20068231, 9507031, 11927607, 8941336, 7997267, 8816475
- PPP2CA: Y307 (SIGNOR); PMID 23796501
- PROM1: Y828 (SIGNOR); Y852 (SIGNOR); PMID 19296573
- ANXA1: Y21 (HPRD); T216 (SIGNOR); Y21 (SIGNOR); PMID 2457390, 24103589
- RIPK2: Y381 (neXtProt); PMID 21887730
- NDUFV2: Y193 (UniProt); PMID 22823520
- FERMT2: Y193 (SIGNOR); PMID 26037143
- HRAS: Y32 (SIGNOR); PMID 25157176
- AKT1: Y315 (HPRD); Y326 (HPRD); Y315 (neXtProt); Y326 (neXtProt); Y315 (SIGNOR); PMID 11445557, 12600984
- GLRB: Y435 (SIGNOR); PMID 11882681
- GRB2: Y160 (HPRD); Y119 (HPRD); Y160 (SIGNOR); PMID 9016807, 20554525
- OTUB1: Y26 (UniProt); PMID 35927303
- ROCK2: Y722 (neXtProt); Y722 (UniProt); PMID 20826462, 18559669
- SDHA: Y215 (UniProt); PMID 22823520
- FHIT: Y114 (HPRD); Y114 (RLIMS-P); Y114 (UniProt); PMID 15835917, 17142325, 15007172
- GNAT1 (G protein subunit alpha transducin 1): Y142 (UniProt); PMID 11032890
- ARHGDIB: Y153 (SIGNOR); Y24 (SIGNOR); PMID 19321744
- GAB1: Y242 (SIGNOR); Y259 (SIGNOR); Y317 (SIGNOR); Y373 (SIGNOR); Y627 (SIGNOR); PMID 19881549
- FGR (FGR proto-oncogene, Src family tyrosine kinase): Y523 (UniProt); PMID 19369195
- PXN: Y88 (SIGNOR); PMID 27447856
- GTF2I: Y248 (HPRD); Y652 (HPRD); Y611 (HPRD); Y632 (HPRD); Y631 (HPRD); PMID 11313464, 11373296, 11934902, 9012831, 9837922
- SH3GL1: Y315 (SIGNOR); PMID 16054026
- KRT19: Y391 (SIGNOR); PMID 21049038
- PRKCD: Y313 (neXtProt); Y334 (neXtProt); PMID 17569658
- CDH2: Y852 (SIGNOR); Y860 (SIGNOR); Y884 (SIGNOR); Y886 (SIGNOR); PMID 16371504
- ATP2B4: Y1176 (HPRD); PMID 12540962, 9182531
- STAT1: Y701 (SIGNOR); PMID 14978237
- SHC1: Y349 (HPRD); Y350 (HPRD); Y239 (HPRD); Y240 (HPRD); Y349 (SIGNOR); Y350 (SIGNOR); PMID 15688026, 16497976, 17016520, 17389395, 19901323, 20068231, 9685404, 10482988, 9388490, 9710204, 9096689, 8939605
- UGT2B7: Y438 (SIGNOR); PMID 19289110
- NPHP1: Y721 (UniProt); PMID 21357692
- LDHA (lactate dehydrogenase A): Y10 (RLIMS-P); PMID 28218905
- MYLK: Y464 (neXtProt); Y471 (neXtProt); Y464 (SIGNOR); Y471 (SIGNOR); Y464 (UniProt); Y471 (UniProt); PMID 11113114, 12408982
- DGKA: Y335 (neXtProt); Y335 (SIGNOR); PMID 17700527
- DAPP1: Y139 (HPRD); Y139 (SIGNOR); PMID 10880360, 17389395, 19901323
- VIL1: Y256 (HPRD); Y60 (HPRD); Y81 (HPRD); Y256 (neXtProt); Y46 (neXtProt); Y60 (neXtProt); Y64 (neXtProt); Y81 (neXtProt); Y256 (SIGNOR); Y60 (SIGNOR); Y81 (SIGNOR); PMID 15342783, 12269817, 18482983
- KCNA3: Y187 (SIGNOR); Y499 (SIGNOR); PMID 11812778
- BMX: Y566 (HPRD); Y566 (neXtProt); Y566 (SIGNOR); Y566 (UniProt); PMID 10688651
- PLCG1 (phospholipase C gamma 1): Y783 (HPRD); PMID 16497976, 1689310, 17016520, 17389395, 20068231, 7682059, 8657103, 8885868
- CBL: Y731 (UniProt); PMID 14739300
- CTTN: Y421 (HPRD); Y470 (HPRD); Y486 (HPRD); Y384 (HPRD); Y433 (HPRD); Y449 (HPRD); Y470 (neXtProt); Y446 (SIGNOR); Y470 (SIGNOR); Y486 (SIGNOR); Y421 (UniProt); Y486 (UniProt); PMID 10921917, 16497976, 17016520, 17287340, 17389395, 18088087, 18491316, 18669648, 18707149, 19413330, 20068231, 9748248 and 4 more
- ARRB1: Y54 (SIGNOR); PMID 17456551
- PDCD6IP: Y319 (HPRD); Y319 (SIGNOR); PMID 15557335
- ATG9A: Y8 (SIGNOR); PMID 27934868
- HSP90AB1: Y301 (SIGNOR); Y301 (UniProt); PMID 17855507, 23585225
- EPHA2: Y594 (SIGNOR); PMID 24457997
- DAB1: Y185 (HPRD); Y198 (HPRD); Y200 (HPRD); Y220 (HPRD); Y232 (HPRD); PMID 10959835, 11279201
- CEACAM1: Y493 (HPRD); Y520 (HPRD); Y493 (SIGNOR); Y520 (SIGNOR); Y493 (UniProt); Y520 (UniProt); PMID 9867848, 18424730
- DDR2: Y740 (HPRD); Y741 (HPRD); Y471 (neXtProt); Y736 (neXtProt); Y740 (neXtProt); Y741 (neXtProt); Y736 (SIGNOR); Y740 (SIGNOR); Y741 (SIGNOR); Y736 (UniProt); Y740 (UniProt); Y741 (UniProt); PMID 16186108, 11884411
- CAV2: Y19 (HPRD); Y19 (neXtProt); Y27 (neXtProt); Y19 (SIGNOR); Y27 (SIGNOR); Y19 (UniProt); Y27 (UniProt); PMID 12091389, 18669648, 20068231, 15504032
- AFAP1: Y451 (HPRD); Y453 (HPRD); Y93 (HPRD); Y94 (HPRD); PMID 9655255
- DLG4: Y523 (neXtProt); Y523 (SIGNOR); PMID 18721130, 24981431
- STAP2: Y22 (HPRD); Y250 (HPRD); Y310 (HPRD); Y322 (HPRD); Y22 (SIGNOR); Y322 (SIGNOR); Y22 (UniProt); Y322 (UniProt); PMID 12540842
- NDFIP2 (Nedd4 family interacting protein 2): Y151 (UniProt); Y167 (UniProt); Y171 (UniProt); Y177 (UniProt); PMID 20534535
- GRIN2A (glutamate ionotropic receptor NMDA type subunit 2A): Y1105 (HPRD); Y1267 (HPRD); Y1387 (HPRD); Y1325 (SIGNOR); PMID 10195142, 10846184, 19834457
- STAT3 (signal transducer and activator of transcription 3): Y705 (HPRD); Y704 (HPRD); Y705 (SIGNOR); PMID 10918587, 11294897, 11350938, 11940572, 12244095, 12576423, 12626508, 14551213, 16497976, 17016520, 17389395, 19901323 and 1 more
- KCNJ1: Y337 (SIGNOR); PMID 12217858, 12556363
- CYP19A1: Y361 (SIGNOR); PMID 19556341
- IGF1R: Y1161 (HPRD); Y1165 (HPRD); Y1166 (HPRD); Y973 (HPRD); Y980 (HPRD); Y1161 (neXtProt); Y1165 (neXtProt); Y1166 (neXtProt); Y1161 (SIGNOR); Y1165 (SIGNOR); Y1166 (SIGNOR); PMID 17016520, 18691976, 8940173, 17389395, 20068231
- PIP5K1C: Y649 (SIGNOR); PMID 15738269
- PTK2: Y407 (HPRD); Y576 (HPRD); Y577 (HPRD); Y861 (HPRD); Y925 (HPRD); Y397 (SIGNOR); Y407 (SIGNOR); Y576 (SIGNOR); Y577 (SIGNOR); Y742 (SIGNOR); Y861 (SIGNOR); Y576 (UniProt); Y577 (UniProt); PMID 7529876, 17016520, 17389395, 19664994, 20068231, 9507031, 11927607, 8941336, 7997267, 8816475, 15735019, 17289681 and 2 more
- ESR1: Y537 (HPRD); Y537 (SIGNOR); PMID 7539106, 9500442
- KCNB1: Y128 (HPRD); Y128 (SIGNOR); PMID 12615930, 19622611
- ENO1: Y44 (SIGNOR); PMID 24841372, 7629021
- PDPK1: Y373 (HPRD); Y485 (HPRD); Y9 (HPRD); Y246 (HPRD); Y358 (HPRD); T33 (neXtProt); T513 (neXtProt); Y376 (neXtProt); Y485 (neXtProt); Y9 (neXtProt); Y373 (SIGNOR); Y376 (SIGNOR); Y9 (SIGNOR); Y373 (UniProt); Y376 (UniProt); Y9 (UniProt); PMID 11481331, 14585963, 20643654
- PAK2: Y130 (HPRD); Y130 (SIGNOR); PMID 12215529
- ARHGAP35: Y1105 (HPRD); Y1105 (SIGNOR); PMID 11309200, 16497976, 17016520, 19901323, 20068231, 9819392
- CFL1: Y68 (SIGNOR); PMID 19802004
- SRC: Y419 (HPRD); Y419 (neXtProt); Y216 (SIGNOR); Y419 (SIGNOR); Y530 (SIGNOR); Y419 (UniProt); PMID 14661060, 15466214, 17016520, 17389395, 19664994, 9988270, 8755732, 12753909, 7578094
- TXK: Y420 (HPRD); Y420 (SIGNOR); PMID 11353545
- HCN4: Y531 (SIGNOR); PMID 17977941
- ERRFI1: Y395 (RLIMS-P); PMID 26280531
- RHOU: Y254 (SIGNOR); PMID 20547754
- WWOX: Y33 (HPRD); Y33 (SIGNOR); PMID 15070730
- PTPN6: Y536 (SIGNOR); Y564 (SIGNOR); PMID 14699166
- EMD: Y59 (neXtProt); Y74 (neXtProt); Y95 (neXtProt); Y59 (SIGNOR); Y74 (SIGNOR); Y95 (SIGNOR); PMID 19789182
- ARHGDIA: Y156 (SIGNOR); PMID 16943322
- RPS6KB2: Y45 (SIGNOR); PMID 16640565
- FOS: Y10 (UniProt); Y30 (UniProt); PMID 17160021
- HNRNPK: Y225 (HPRD); Y230 (HPRD); Y234 (HPRD); Y236 (HPRD); Y72 (HPRD); Y225 (SIGNOR); Y230 (SIGNOR); Y234 (SIGNOR); Y236 (SIGNOR); Y380 (SIGNOR); Y72 (SIGNOR); PMID 12052863
- PTK2B: Y881 (neXtProt); Y402 (RLIMS-P); Y402 (SIGNOR); Y580 (UniProt); Y881 (UniProt); PMID 20521079, 26866924, 15695828, 20028775
- CDC42: Y64 (SIGNOR); Y64 (UniProt); PMID 14506284
- TNK2: Y284 (neXtProt); Y284 (UniProt); PMID 21309750, 15308621
- CTNNB1: Y654 (HPRD); Y86 (HPRD); Y333 (SIGNOR); Y654 (SIGNOR); Y86 (SIGNOR); Y333 (UniProt); PMID 11279024, 22056988, 20026641
- CDKN1B: Y74 (HPRD); Y88 (HPRD); Y74 (SIGNOR); Y88 (SIGNOR); Y89 (SIGNOR); Y74 (UniProt); Y88 (UniProt); PMID 17254967, 16195327
- MPZL1: Y241 (HPRD); Y263 (HPRD); Y241 (SIGNOR); Y263 (SIGNOR); PMID 10681522, 11751924, 20068231, 17016520, 18578522, 18669648, 18707149, 19664994
- GSN: Y465 (SIGNOR); Y409 (UniProt); Y465 (UniProt); Y603 (UniProt); Y651 (UniProt); Y86 (UniProt); PMID 10210201
- IKBKB: Y188 (neXtProt); Y199 (neXtProt); Y188 (SIGNOR); Y199 (SIGNOR); PMID 12645577, 12707358
- CTNND1: Y112 (HPRD); Y228 (HPRD); Y257 (HPRD); Y280 (HPRD); Y291 (HPRD); Y296 (HPRD); Y302 (HPRD); Y96 (HPRD); Y217 (RLIMS-P); Y228 (RLIMS-P); PMID 11382764, 14996911, 17016520, 17389395, 20068231, 18707149, 18669648, 17194753
- LRP1: Y4507 (HPRD); Y4473 (SIGNOR); Y4507 (SIGNOR); PMID 11854294, 12789267, 18381291
- GRIN2B: Y1474 (HPRD); PMID 11024032, 11483655
- DNM2: Y231 (UniProt); Y597 (UniProt); PMID 34744632
- BDKRB2: Y177 (SIGNOR); Y347 (SIGNOR); PMID 16226010
- HK1 (hexokinase 1): Y732 (RLIMS-P); PMID 28054552
- EZR: Y478 (neXtProt); Y146 (SIGNOR); Y478 (SIGNOR); PMID 15623525, 15647376, 22397367
- HLA-A: Y344 (HPRD); Y344 (SIGNOR); PMID 6304688, 6333425
- MMP14: Y573 (SIGNOR); PMID 17389600
- AURKA: Y148 (RLIMS-P); PMID 27242098
- PLSCR1: Y69 (SIGNOR); Y74 (SIGNOR); PMID 12871937
- RGS16: Y168 (HPRD); Y168 (SIGNOR); Y177 (SIGNOR); PMID 11602604, 12588871
- RAPGEF1: Y504 (SIGNOR); PMID 15320955
- VCL: Y100 (HPRD); Y1133 (HPRD); Y1065 (HPRD); PMID 15229287
- RHOA (ras homolog family member A): Y34 (SIGNOR); Y66 (SIGNOR); PMID 23027962
- CDCP1: Y734 (HPRD); Y734 (SIGNOR); PMID 14739293
- EGFR: Y1092 (HPRD); Y1125 (HPRD); Y869 (HPRD); Y915 (HPRD); Y944 (HPRD); Y998 (HPRD); Y1016 (neXtProt); Y1110 (neXtProt); Y1125 (neXtProt); Y869 (neXtProt); Y915 (neXtProt); Y944 (neXtProt); Y1016 (SIGNOR); Y1110 (SIGNOR); Y1125 (SIGNOR); Y1172 (SIGNOR); Y869 (SIGNOR); PMID 11983694, 16799092, 17016520, 8845374, 10075741, 16729043, 15951569, 17389395, 18669648, 7797556
- PRKD1: Y432 (HPRD); Y463 (HPRD); Y502 (HPRD); Y95 (neXtProt); Y432 (SIGNOR); Y463 (SIGNOR); Y502 (SIGNOR); Y95 (SIGNOR); PMID 12637538, 17804414
- PBK: Y272 (RLIMS-P); Y74 (RLIMS-P); PMID 27016416
- MUC1: Y1229 (neXtProt); Y1229 (SIGNOR); Y1229 (UniProt); PMID 11152665
- WASF1: Y125 (SIGNOR); PMID 16317717
- HCN2: Y476 (RLIMS-P); Y476 (SIGNOR); PMID 16079136, 26280531
- DAPK1: Y490 (neXtProt); Y491 (neXtProt); PMID 17803936
- CDH5: Y658 (HPRD); Y731 (HPRD); Y685 (SIGNOR); PMID 16027153, 16909109
- FLT4: Y1063 (neXtProt); Y1333 (neXtProt); Y1337 (neXtProt); Y830 (neXtProt); Y833 (neXtProt); Y853 (neXtProt); Y1063 (SIGNOR); Y1333 (SIGNOR); Y1337 (SIGNOR); Y830 (SIGNOR); Y833 (SIGNOR); Y853 (SIGNOR); Y1063 (UniProt); Y1333 (UniProt); Y1337 (UniProt); Y830 (UniProt); Y833 (UniProt); Y853 (UniProt); PMID 20431062, 16076871, 12881528
- TRIP6: Y55 (UniProt); PMID 15988003
- TGFBR2: Y284 (neXtProt); Y284 (SIGNOR); PMID 17440088, 19114990
- BAIAP2L1: Y156 (RLIMS-P); Y163 (RLIMS-P); Y274 (RLIMS-P); Y293 (RLIMS-P); Y37 (RLIMS-P); Y439 (RLIMS-P); PMID 21840312
- FBXO5: Y142 (SIGNOR); PMID 20717963
- ANXA2: Y24 (SIGNOR); Y24 (UniProt); PMID 15302870
- CD33: Y340 (HPRD); PMID 10206955
- INPPL1: Y986 (HPRD); Y987 (HPRD); Y986 (SIGNOR); Y987 (SIGNOR); Y986 (UniProt); PMID 12235291, 16497976, 17389395, 18669648, 19901323, 11349134
- NOS2: Y151 (SIGNOR); PMID 19875457
- TERT: Y707 (HPRD); Y707 (SIGNOR); PMID 12808100
- SPTAN1 (spectrin alpha, non-erythrocytic 1): Y1176 (HPRD); Y1176 (SIGNOR); PMID 11971983
- ZNRF1: Y103 (UniProt); PMID 37158982
- GJA1: Y247 (HPRD); Y265 (HPRD); Y247 (SIGNOR); Y265 (SIGNOR); PMID 11514593, 19901323, 16916748
- GRK2: Y13 (SIGNOR); Y86 (SIGNOR); Y92 (SIGNOR); PMID 16725308
- SH3PXD2B (SH3 and PX domains 2B): Y508 (SIGNOR); PMID 20943948
- WBP2 (WW domain binding protein 2): Y192 (SIGNOR); Y231 (SIGNOR); Y192 (UniProt); Y231 (UniProt); PMID 21642474
- ITGB3: Y773 (HPRD); Y785 (HPRD); Y773 (SIGNOR); Y785 (SIGNOR); PMID 11723131, 18088087
- STAT5B (signal transducer and activator of transcription 5B): Y679 (HPRD); Y699 (RLIMS-P); Y679 (SIGNOR); PMID 12621061, 19438593
- TLR3: Y759 (RLIMS-P); PMID 24526685
- PRKCI: Y265 (HPRD); Y280 (HPRD); Y334 (HPRD); Y265 (neXtProt); Y280 (neXtProt); Y334 (neXtProt); Y265 (SIGNOR); Y280 (SIGNOR); Y334 (SIGNOR); Y265 (UniProt); Y280 (UniProt); Y334 (UniProt); PMID 11713277, 16452474
- GRB10: Y67 (HPRD); Y9 (HPRD); Y67 (SIGNOR); PMID 10871840
- KIT (KIT proto-oncogene, receptor tyrosine kinase): Y900 (HPRD); Y900 (SIGNOR); PMID 12878163
- GRK5: Y251 (RLIMS-P); Y253 (RLIMS-P); PMID 21097543
- CBLC: Y341 (SIGNOR); Y341 (UniProt); PMID 20525694
- XRCC6: Y530 (RLIMS-P); PMID 27998981
- JUP: Y644 (HPRD); Y644 (SIGNOR); PMID 14517306
- FUNDC1: Y18 (UniProt); PMID 22267086
- STAT5A: Y694 (SIGNOR); PMID 11641791
